Afg1l (MGI:MGI:2148801)
GO-CAM causal activity model. Organism: Mus musculus.

Other statements:
- Afg1l (located in mitochondrion) [high throughput direct assay: PMID 18614015]